6-Hydroxycyclohex-1-enecarbonyl-CoA (cpd04130) in ModelSEED biochemistry

formula C28H40N7O18P3S, charge -4, mass 888.0; SMILES CC(C)(COP(=O)([O-])OP(=O)([O-])OC[C@H]1O[C@@H](n2cnc3c(N)ncnc32)[C@H](O)[C@@H]1OP(=O)([O-])[O-])[C@@H](O)C(=O)NCCC(=O)NCCSC(=O)C1=CCCCC1O; InChIKey WBCJUEJWJADAGR-CRVKRRNDSA-J

Synonyms: 3'-phosphoadenosine 5'-{3-[(3R)-3-hydroxy-4-{[3-({2-[(6-hydroxycyclohex-1-ene-1-carbonyl)sulfanyl]ethyl}amino)-3-oxopropyl]amino}-2,2-dimethyl-4-oxobutyl] dihydrogen diphosphate}; 3'-phosphonatoadenosine 5'-{3-[(3R)-3-hydroxy-4-{[3-({2-[(6-hydroxycyclohex-1-ene-1-carbonyl)sulfanyl]ethyl}amino)-3-oxopropyl]amino}-2,2-dimethyl-4-oxobutyl] diphosphate}; 6-Hydroxycyclohex-1-ene-1-carbonyl-CoA; 6-Hydroxycyclohex-1-ene-1-carboxyl-CoA; 6-hydroxycyclohex-1-ene-1-carbonyl-CoA; 6-hydroxycyclohex-1-ene-1-carboxyl-CoA

KEGG C06749; MetaCyc 6-HYDROXYCYCLOHEX-1-ENE-1-CARBONYL-COA; ChEBI 57361; BiGG 6hch1eccoa

Formed in:
- H2O + Cyclohexa-1,5-dienecarbonyl-CoA <=> 6-Hydroxycyclohex-1-enecarbonyl-CoA (rxn03876, EC 4.2.1.100)
- 2,6-Dihydroxycyclohexane-1-carboxyl-CoA => H2O + 6-Hydroxycyclohex-1-enecarbonyl-CoA (rxn03881, EC 4.2.1.-)
Consumed in:
- NAD + 6-Hydroxycyclohex-1-enecarbonyl-CoA <=> NADH + H+ + 6-Ketoxycyclohex-1-ene-1-carboxyl-CoA (rxn03863, EC 1.1.1.-, 1.1.1.368)